Abhd16a (Phosphatidylserine lipase ABHD16A, Q9Z1Q2), Mus musculus

Lipid metabolism enzyme curated in SwissLipids (SLP:000001040). Curated reactions: 9.

- 1-heptadecanoyl-2-(5Z,8Z,11Z,14Z-eicosatetraenoyl)-sn-glycero-3-phospho-L-serine + H2O => (5Z,8Z,11Z,14Z)-eicosatetraenoate + H+ + 1-heptadecanoyl-sn-glycero-3-phospho-L-serine [RHEA:44501]
- 1-hexadecanoyl-2-(9Z-octadecenoyl)-sn-glycero-3-phospho-L-serine + H2O => H+ + (9Z)-octadecenoate + 1-hexadecanoyl-sn-glycero-3-phospho-L-serine [RHEA:41753]
- 1-octadecanoyl-2-(9Z,12Z-octadecadienoyl)-sn-glycero-3-phospho-L-serine + H2O => (9Z,12Z)-octadecadienoate + H+ + 1-octadecanoyl-sn-glycero-3-phospho-L-serine [RHEA:44517]
- H2O + 1-heptadecanoyl-2-(5Z,8Z,11Z,14Z-eicosatetraenoyl)-sn-glycero-3-phosphocholine => 1-heptadecanoyl-sn-glycero-3-phosphocholine + (5Z,8Z,11Z,14Z)-eicosatetraenoate + H+ [RHEA:44521]
- H2O + 1-hexadecanoyl-2-(9Z-octadecenoyl)-sn-glycero-3-phospho-1D-myo-inositol => (9Z)-octadecenoate + H+ + 1-hexadecanoyl-sn-glycero-3-phospho-1D-myo-inositol [RHEA:44529]
- 1-heptadecanoyl-2-(5Z,8Z,11Z,14Z-eicosatetraenoyl)-sn-glycero-3-phosphoethanolamine + H2O => (5Z,8Z,11Z,14Z)-eicosatetraenoate + H+ + 1-heptadecanoyl-sn-glycero-3-phosphoethanolamine [RHEA:44541]
- 1-hexadecanoyl-2-(9Z-octadecenoyl)-sn-glycero-3-phospho-(1'-sn-glycerol) + H2O => H+ + (9Z)-octadecenoate + 1-hexadecanoyl-sn-glycero-3-phospho-(1'-sn-glycerol) [RHEA:40920]
- 2-glyceryl-15-deoxy-Delta(12,14)-prostaglandin J2 + H2O => H+ + glycerol + 15-deoxy-Delta(12,14)-prostaglandin J2 [RHEA:45417]
- 1 1-monolinolein + 1 H2O => 1 H+ + 1 glycerol + 1 (9Z,12Z)-octadecadienoate [RHEA:48429]